Bile acid synthesis in Homo sapiens (part 2 of 2)
Subsystem of Recon3D, a genome-scale metabolic model of Homo sapiens, version 3.01. It holds 232 reactions and 58 genes.

117. 3-dehydro-chenodehydroxycholic acid formation (3DHCDCAS), EC 1.14.13.97
   Oxygen + H+ + NADPH + Chenodeoxycholate -> 2 H2O + NADP+ + 3-Dehydrochenodeoxychollyc acid; 7oxo-3alpha-hydroxy-5beta-cholan-24-oic acid  (cytosol)
   Genes: CYP3A4
   Evidence: PMID 15708356, 17263554
   Note: CYP3A4 converts LCA, DCA, CDCA, and CA into 3-dehydro bile acids.CYP3A4 is also expressed in the small and large intestine. AH

118. UDP-Glucuronosyltransferase (UGT) cytosolic (chenodeoxycholic acid) (CDCA24GSc), EC 2.4.1.17
   Uridine-5'-Diphosphate-Glucuronate + Chenodeoxycholate -> Uridine Diphosphate + Chenodeoxycholic acid-24glucuronide, CDCA-24G  (cytosol)
   Genes: UGT1A3 or UGT2A1 or UGT2A3
   Evidence: PMID 17058234, 23756265, 25210150
   Note: UDP-glucuronosyltransferase UGT1A3 performs glucuronidation of chenodeoxycholic acid (CDCA) to CDCA-24glucuronide (CDCA-24G) in the liver. UGT2A1 in the sIEC and UGT2A3  in the colonocyte also carry out this reaction. AH

119. UDP-Glucuronosyltransferase (UGT) cytosolic (chenodeoxycholic acid) (CDCA3GSc), EC 2.4.1.17
   Uridine-5'-Diphosphate-Glucuronate + Chenodeoxycholate -> Uridine Diphosphate + Chenodeoxycholic acid-3glucuronide, CDCA-3G  (cytosol)
   Genes: UGT2B7 or UGT2A1 or UGT2A3
   Evidence: PMID 17058234, 23756265, 25210150, 16749861, 10529008
   Note: Liver microsomes form CDCA-3glucuronide (CDCA-3G) by UGT2B7 (weakly). UGT2A1 in the sIEC and UGT2A3  in the colonocyte also carry out this reaction. AH

120. Chenodeoxycholic acid 6alpha-hydroxylase (CDCA6AH), EC 1.14.13.97
   Oxygen + H+ + NADPH + Chenodeoxycholate -> H2O + NADP+ + Hyocholic acid; gamma-Muricholate  (cytosol)
   Genes: CYP3A4
   Evidence: PMID 10216279, 17263554
   Note: CYP3A4 is active in the 6alpha-hydroxylation of chenodeoxycholic acid, taurochenodeoxycholic acid, and lithocholic acid in human liver. CYP3A4 is also expressed in the small and large intestine. AH

121. UDP-Glucuronosyltransferase (UGT) cytosolic (hyocholic acid) (HCA24GSc), EC 2.4.1.17
   Uridine-5'-Diphosphate-Glucuronate + Hyocholic acid; gamma-Muricholate -> Uridine Diphosphate + Hyocholic acid-24glucuronide, HCA-24G  (cytosol)
   Genes: UGT2B7 or UGT2A1 or UGT2A3
   Evidence: PMID 10529008, 8244999, 21995321, 23756265
   Note: UDP-glucuronosyltransferase UGT2B7 converts hyocholic acid (HCA) to HCA-24glucuronide (HCA-24G). UGT2A1 in the sIEC and UGT2A3  in the colonocyte also carry out this reaction. AH

122. UDP-Glucuronosyltransferase (UGT) cytosolic (hyocholic acid) (HCA6GSc), EC 2.4.1.17
   Uridine-5'-Diphosphate-Glucuronate + Hyocholic acid; gamma-Muricholate -> Uridine Diphosphate + Hyocholic acid-6glucuronide, HCA-6G  (cytosol)
   Genes: UGT2B4 or UGT2B7
   Evidence: PMID 10529008, 8244999, 23756265
   Note: UGT2B4 and UGT2B7 perform glucuronide conjugation of hyocholic acid at the 6a-hydroxyl position. UGT2B7 is also expressed in the sIEC. AH

123. Bile Acid-CoA:Amino Acid N-Acyltransferase (RE1845C), EC 2.3.1.65
   Taurine + Chenodeoxycholoyl Coenzyme A <-> CoA + Taurochenodeoxycholate  (cytosol)
   Genes: BAAT
   Evidence: PMID 11980911
   Note: IT - removed 4 h[c] from compEHMN reaction as they were not necessary

124. Taurochenodeoxycholic acid 6alpha-hydroxylase (TCDCA6AH), EC 1.14.13.97
   Oxygen + NADPH + Taurochenodeoxycholate -> H2O + NADP+ + Taurohyocholic acid; N-(3alpha,6alpha,7alpha-Trihydroxy-5beta-cholan-24-oyl)taurine  (cytosol)
   Genes: CYP3A4
   Evidence: PMID 10216279, 17263554
   Note: CYP3A4 is active in the 6alpha-hydroxylation of chenodeoxycholic acid, taurochenodeoxycholic acid, and lithocholic acid in human liver. CYP3A4 is also expressed in the small and large intestine. AH

125. Taurochenodeoxycholic acid sulfotransferase (TCDCASULT), EC 2.8.2.14
   3'-Phosphoadenylyl Sulfate + Taurochenodeoxycholate -> H+ + Adenosine 3,5-Bismonophosphate + Taurochenodeoxycholic acid 3-sulfate  (cytosol)
   Genes: SULT2A1
   Evidence: PMID 16949895, 19131563, 25210150
   Note: Sulfotransferase-2A1 catalyzes the formation of bile acid sulfates (BA-sulfates) for conjugated and unconjugated bile acids. Bile acid sulfation occurs mainly in the liver but is also detected in the small intestine.

126. Palmitoyl Coenzyme A Hydrolase (RE2649C), EC 3.1.2.2
   H2O + Propanoyl Coenzyme A <-> H+ + CoA + Propionate  (cytosol)
   Genes: ACOT6 or ACOT1 or BAAT
   Evidence: PMID 11013297

127. Alcohol Dehydrogenase Bile Acid Biosynthesis (r0739), EC 1.1.1.1
   NAD+ + 5Beta-Cholestane-3Alpha,7Alpha,26-Triol <-> H+ + NADH + 3Alpha,7Alpha-Dihydroxy-5Beta-Cholestan-26-Al  (cytosol)
   Genes: (ADH1A and ADH1B and ADH1C) or ADH6 or ADH7 or ADH5 or ADH4
   Evidence: PMID 5487878, 6338006, 6379302

128. Cholestanetriol 26-Monooxygenase (HMR_1681), EC 1.14.13.15
   Oxygen + H+ + NADPH + 5Beta-Cholestane-3Alpha,7Alpha-Diol -> H2O + NADP+ + 5Beta-Cholestane-3Alpha,7Alpha,26-Triol  (cytosol)
   Genes: CYP27A1
   Evidence: PMID 1708392, 2019602, 9660774

129. Quinine 3-Monooxygenase (RE1806R), EC 1.14.13.67
   Oxygen + H+ + NADPH + 5Beta-Cholestane-3Alpha,7Alpha,12Alpha-Triol -> H2O + NADP+ + 5Beta-Cholestane-3Alpha,7Alpha,12Alpha,25-Tetrol  (endoplasmic reticulum)
   Genes: CYP3A4
   Evidence: PMID 10706592, 11454857, 9931427

130. RE1808 (RE1808R), EC 1.14.13.67
   Oxygen + H+ + NADPH + 5Beta-Cholestane-3Alpha,7Alpha,12Alpha,25-Tetrol -> H2O + NADP+ + 5Beta-Cholestane-3Alpha,7Alpha,12Alpha,24S,25-Pentol  (endoplasmic reticulum)
   Evidence: PMID 11454857

131. RE2633 (RE2633R), EC 1.11.1.7
   NADP+ + 5Beta-Cholestane-3Alpha,7Alpha,12Alpha,24S,25-Pentol <-> H+ + NADPH + 3Alpha,7Alpha,12Alpha,25-Tetrahydroxy-5Beta-Cholestane-24-One  (endoplasmic reticulum)
   Genes: CYP3A4
   Evidence: PMID 10706592, 9931427

132. Quinine 3-Monooxygenase (RE1809R), EC 1.14.13.67
   Oxygen + H+ + NADPH + 5Beta-Cholestane-3Alpha,7Alpha,12Alpha,25-Tetrol -> H2O + NADP+ + 5Beta-Cholestane-3Alpha,7Alpha,12Alpha,23,25-Pentol  (endoplasmic reticulum)
   Genes: CYP3A4
   Evidence: PMID 10706592, 11454857, 9931427

133. Quinine 3-Monooxygenase (RE1811R), EC 1.14.13.67
   Oxygen + H+ + NADPH + 5Beta-Cholestane-3Alpha,7Alpha,12Alpha,25-Tetrol -> H2O + NADP+ + 5Beta-Cholestane-3Alpha,7Alpha,12Alpha,24R,25-Pentol  (endoplasmic reticulum)
   Genes: CYP3A4
   Evidence: PMID 10706592, 11454857, 9931427

134. Quinine 3-Monooxygenase (RE1812R), EC 1.14.13.67
   Oxygen + H+ + NADPH + 5Beta-Cholestane-3Alpha,7Alpha,12Alpha,25-Tetrol -> H2O + NADP+ + 5Beta-Cholestane-3Alpha,7Alpha,12Alpha,25,27-Pentol  (endoplasmic reticulum)
   Genes: CYP3A4
   Evidence: PMID 10706592, 11454857, 9931427

135. RE1826M, EC 5.3.3.1
   Oxygen + H+ + NADPH + 5Beta-Cholestane-3Alpha,7Alpha-Diol -> H2O + NADP+ + 5Beta-Cholestane-3Alpha,7Alpha,27-Triol  (mitochondrion)
   Genes: CYP27A1
   Evidence: PMID 11454857

136. Palmitoyl Coenzyme A Hydrolase (RE1834C), EC 3.1.2.2
   H2O + Choloyl Coenzyme A -> H+ + CoA + Cholate  (cytosol)
   Genes: ACOT6 or ACOT1 or BAAT or ACOT8
   Evidence: PMID 10817395, 10944470, 11454857, 11673457
   Note: IT - fixed proton

137. RE2112 (RE2112C)
   H2O + NADP+ + Cholate -> Oxygen + H+ + NADPH + Deoxycholate  (cytosol)
   Evidence: PMID 11344576, 12393855

138. Cholate- Coenzyme A Ligase (RE2635C), EC 6.2.1.7
   ATP + CoA + Deoxycholate <-> AMP + Diphosphate + Deoxycholoyl Coenzyme A  (cytosol)
   Evidence: PMID 6639941

139. Bile Acid-CoA:Amino Acid N-Acyltransferase (RE1846C), EC 2.3.1.65
   Taurine + Deoxycholoyl Coenzyme A <-> H+ + CoA + Taurodeoxycholic Acid  (cytosol)
   Genes: BAAT
   Evidence: PMID 10884298, 11980911

140. Taurodeoxycholic acid sulfotransferase (TDCASULT), EC 2.8.2.14
   3'-Phosphoadenylyl Sulfate + Taurodeoxycholic Acid -> H+ + Adenosine 3,5-Bismonophosphate + Taurodeoxycholic acid 3-sulfate  (cytosol)
   Genes: SULT2A1
   Evidence: PMID 16949895, 19131563, 25210150
   Note: Sulfotransferase-2A1 catalyzes the formation of bile acid sulfates (BA-sulfates) for conjugated and unconjugated bile acids. Bile acid sulfation occurs mainly in the liver but is also detected in the small intestine.

141. Glycodeoxycholate Amidohydrolase (HMR_1834), EC 3.5.1.24
   H+ + Glycine + Deoxycholate <-> H2O + Glycodeoxycholic Acid  (cytosol)
   KEGG R04486

142. Glycodeoxycholic acid sulfotransferase (GDCASULT), EC 2.8.2.14
   3'-Phosphoadenylyl Sulfate + Glycodeoxycholic Acid -> H+ + Adenosine 3,5-Bismonophosphate + Glycodeoxycholic acid 3-sulfate  (cytosol)
   Genes: SULT2A1
   Evidence: PMID 16949895, 19131563, 25210150
   Note: Sulfotransferase-2A1 catalyzes the formation of bile acid sulfates (BA-sulfates) for conjugated and unconjugated bile acids. Bile acid sulfation occurs mainly in the liver but is also detected in the small intestine.

143. 3-dehydro-deoxycholic acid formation (3DHDCAS), EC 1.14.13.97
   Oxygen + H+ + NADPH + Deoxycholate -> 2 H2O + NADP+ + 3-dehydro-Deoxycholate  (cytosol)
   Genes: CYP3A4
   Evidence: PMID 15708356, 17263554
   Note: CYP3A4 converts LCA, DCA, CDCA, and CA into 3-dehydro bile acids.CYP3A4 is also expressed in the small and large intestine. AH

144. UDP-Glucuronosyltransferase (UGT) cytosolic (deoxycholic acid) (DCA24GSc), EC 2.4.1.17
   Uridine-5'-Diphosphate-Glucuronate + Deoxycholate -> Uridine Diphosphate + Deoxycholic acid-24glucuronide, CDA-24G  (cytosol)
   Genes: UGT2B7 or UGT2A1
   Evidence: PMID 23756265, 21995321
   Note: UGT2B7 (weakly) in the liver and sIEC and UGT2A1 in the sIEC form DCA-24glucuronide (DCA-24G) . AH

145. UDP-Glucuronosyltransferase (UGT) cytosolic (deoxycholic acid) (DCA3GSc), EC 2.4.1.17
   Uridine-5'-Diphosphate-Glucuronate + Deoxycholate -> Uridine Diphosphate + Deoxycholic acid-3glucuronide, CDA-3G  (cytosol)
   Genes: UGT2B7 or UGT2A1
   Evidence: PMID 23756265, 21995321
   Note: UGT2B7 (weakly) in the liver and sIEC and UGT2A1 in the sIEC form DCA-3glucuronide (DCA-3G) . AH

146. Deoxycholic acid sulfotransferase (DCASULT), EC 2.8.2.14
   3'-Phosphoadenylyl Sulfate + Deoxycholate -> H+ + Adenosine 3,5-Bismonophosphate + Deoxycholic acid 3-sulfate  (cytosol)
   Genes: SULT2A1
   Evidence: PMID 16949895, 19131563, 25210150
   Note: Sulfotransferase-2A1 catalyzes the formation of bile acid sulfates (BA-sulfates) for conjugated and unconjugated bile acids. Bile acid sulfation occurs mainly in the liver but is also detected in the small intestine.

147. 3-dehydrocholic acid formation (3DHCAS), EC 1.14.13.97
   Oxygen + H+ + NADPH + Cholate -> 2 H2O + NADP+ + 3-Dehydrocholic acid; 3oxo-7alpha,12alpha-Dihydroxy-5beta-cholan-24-oic acid  (cytosol)
   Genes: CYP3A4
   Evidence: PMID 15708356, 17263554
   Note: CYP3A4 converts LCA, DCA, CDCA, and CA into 3-dehydro bile acids.CYP3A4 is also expressed in the small and large intestine. AH

148. UDP-Glucuronosyltransferase (UGT) cytosolic (cholic acid) (CA24GSc), EC 2.4.1.17
   Cholate + Uridine-5'-Diphosphate-Glucuronate -> Uridine Diphosphate + Cholic acid-24glucuronide, CA-24G  (cytosol)
   Genes: UGT2A1
   Evidence: PMID 10529008, 8244999, 21995321, 23756265
   Note: UDP-glucuronosyltransferase UGT2A1 converts cholic acid (CA) to CA-24glucuronide (CA-24G). UGT2A1 is expressed in the sIEC. AH

149. Cholic acid sulfotransferase (CASULT), EC 2.8.2.14
   3'-Phosphoadenylyl Sulfate + Cholate -> H+ + Adenosine 3,5-Bismonophosphate + Cholic acid 3-sulfate  (cytosol)
   Genes: SULT2A1
   Evidence: PMID 16949895, 19131563, 25210150
   Note: Sulfotransferase-2A1 catalyzes the formation of bile acid sulfates (BA-sulfates) for conjugated and unconjugated bile acids. Bile acid sulfation occurs mainly in the liver but is also detected in the small intestine.

150. Propionyl Coenzyme A C2-Trimethyltridecanoyltransferase (RE1836M), EC 2.3.1.154
   Oxygen + CoA + 3Alpha,7Alpha-Dihydroxy-5Beta-Cholestanoyl Coenzyme A <-> H2O + Propanoyl Coenzyme A + Chenodeoxycholoyl Coenzyme A  (mitochondrion)
   Genes: SCP2
   Evidence: PMID 10706581

151. Palmitoyl Coenzyme A Hydrolase (RE1835M), EC 3.1.2.2
   H2O + Chenodeoxycholoyl Coenzyme A <-> H+ + CoA + Chenodeoxycholate  (mitochondrion)
   Genes: ACOT2 or ACOT7
   Evidence: PMID 10817395, 10944470, 11454857, 11673457
   Note: IT - fixed proton

152. Palmitoyl Coenzyme A Hydrolase (RE2649M), EC 3.1.2.2
   H2O + Propanoyl Coenzyme A -> H+ + CoA + Propionate  (mitochondrion)
   Genes: ACOT2 or ACOT7
   Evidence: PMID 11013297
   Note: IT - fixed proton

153. Bile Acid-CoA:Amino Acid N-Acyltransferase (RE1846X), EC 2.3.1.65
   Taurine + Deoxycholoyl Coenzyme A <-> H+ + CoA + Taurodeoxycholic Acid  (peroxisome)
   Genes: BAAT
   Evidence: PMID 10884298, 11980911
   Note: IT - removed 4 h[c] from compEHMN reaction even though not charged formula for EHMN metabolites available but same enzyme and same overall mechanism as in RE1845C

154. RE2112R, EC 3.3.2.9
   H2O + NADP+ + Cholate -> Oxygen + H+ + NADPH + Deoxycholate  (endoplasmic reticulum)
   Genes: CYP7A1
   Evidence: PMID 11344576, 12393855

155. Cholate- Coenzyme A Ligase (RE2635R), EC 6.2.1.7
   ATP + CoA + Deoxycholate <-> AMP + Diphosphate + Deoxycholoyl Coenzyme A  (endoplasmic reticulum)
   Genes: SLC27A5
   Evidence: PMID 6639941
   Note: IT - fixed proton

156. UDP-Glucuronosyltransferase (UGT) ER (deoxycholic acid) (DCA24GSr), EC 2.4.1.17
   Uridine-5'-Diphosphate-Glucuronate + Deoxycholate -> Uridine Diphosphate + Deoxycholic acid-24glucuronide, CDA-24G  (endoplasmic reticulum)
   Genes: UGT2B7 or UGT2A1
   Evidence: PMID 23756265, 21995321
   Note: UGT2B7 (weakly) in the liver and sIEC and UGT2A1 in the sIEC form DCA-24glucuronide (DCA-24G) . AH

157. UDP-Glucuronosyltransferase (UGT) ER (deoxycholic acid) (DCA3GSr), EC 2.4.1.17
   Uridine-5'-Diphosphate-Glucuronate + Deoxycholate -> Uridine Diphosphate + Deoxycholic acid-3glucuronide, CDA-3G  (endoplasmic reticulum)
   Genes: UGT2B7 or UGT2A1
   Evidence: PMID 23756265, 21995321
   Note: UGT2B7 (weakly) in the liver and sIEC and UGT2A1 in the sIEC form DCA-3glucuronide (DCA-3G) . AH

158. RE2632 (RE2632M), EC 1.11.1.7
   2 Oxygen + H+ + 2 NADPH + 7Alpha,27-Dihydroxycholesterol -> 3 H2O + 2 NADP+ + 3Beta,7Alpha-Dihydroxy-5-Cholestenoate  (mitochondrion)
   Genes: CYP27A1
   Evidence: PMID 9660774

159. RE2633 (RE2633C), EC 1.11.1.7
   NADP+ + 5Beta-Cholestane-3Alpha,7Alpha,12Alpha,24S,25-Pentol <-> H+ + NADPH + 3Alpha,7Alpha,12Alpha,25-Tetrahydroxy-5Beta-Cholestane-24-One  (cytosol)
   Evidence: PMID 10706592, 9931427

160. RE2636 (RE2636R), EC 1.11.1.7
   Oxygen + H+ + NADPH + Lithocholate -> H2O + NADP+ + Deoxycholate  (endoplasmic reticulum)
   Genes: CYP8B1
   Evidence: PMID 11980911

161. Bile Acid-CoA:Amino Acid N-Acyltransferase (RE2637X), EC 2.3.1.65
   ATP + Taurine + Lithocholate -> H+ + AMP + Diphosphate + Taurolithocholate  (peroxisome)
   Genes: BAAT
   Evidence: PMID 11980911

162. Bile Acid-CoA:Amino Acid N-Acyltransferase (RE2638X), EC 2.3.1.65
   Glycine + ATP + Lithocholate <-> H+ + AMP + Diphosphate + Glycolithocholate  (peroxisome)
   Genes: BAAT
   Evidence: PMID 11980911

163. Aldehyde Dehydrogenase (NAD+) (RE3346R), EC 1.2.1.3
   2 H+ + NADH + 3Alpha,7Alpha,12Alpha-Trihydroxy-5Beta-Cholestanoate <-> H2O + NAD+ + 3Alpha,7Alpha,12Alpha-Trihydroxy-5Beta-Cholestan-27-Al  (endoplasmic reticulum)
   Genes: ALDH3A2 or ALDH3A1
   Evidence: PMID 1591235

164. Propanoyl Coenzyme A C-Acyltransferase (HMR_1653), EC 2.3.1.176, 2.3.1.16
   CoA + 3A,7A,12A-Trihydroxy-5B-24-Oxocholestanoyl Coenzyme A -> Propanoyl Coenzyme A + Choloyl Coenzyme A  (mitochondrion)
   Genes: ACAA1 or SCP2 or MYO5B
   Evidence: PMID 1121274, 11356164, 6378901
   KEGG R03719

165. Palmitoyl Coenzyme A Hydrolase (RE1834M), EC 3.1.2.2
   H2O + Choloyl Coenzyme A <-> H+ + CoA + Cholate  (mitochondrion)
   Genes: ACOT2 or ACOT7
   Evidence: PMID 10817395, 10944470, 11454857, 11673457
   Note: IT - fixed proton

166. Cholestanetriol 26-Monooxygenase (HMR_1689), EC 1.14.13.15
   NAD+ + 5Beta-Cholestane-3Alpha,7Alpha,27-Triol -> H+ + NADH + 3Alpha,7Alpha-Dihydroxy-5Beta-Cholestan-27-Al  (mitochondrion)
   Genes: CYP27A1
   Evidence: PMID 9660774

167. Cholestanetriol 26-Monooxygenase (HMR_1691), EC 1.14.13.15
   H2O + NADP+ + 3Alpha,7Alpha-Dihydroxy-5Beta-Cholestan-27-Al -> H+ + NADPH + 3Alpha,7Alpha-Dihydroxy-5Beta-Cholestanate  (mitochondrion)
   Genes: CYP27A1
   Evidence: PMID 9660774

168. Steryl-Sulfatase (HMR_1730), EC 3.1.6.2
   H2O + Sulfochenodeoxycholate -> H+ + Sulfate + Chenodiol  (cytosol)
   Genes: STS
   Evidence: PMID 1606923, 10049998

169. Cholesterol 24-Hydroxylase (HMR_1735), EC 1.14.13.98
   Oxygen + H+ + NADPH + Cholesterol -> H2O + NADP+ + (24S)-24-Hydroxycholesterol  (cytosol)
   Genes: CYP46A1
   Evidence: PMID 14640697, 10377398

170. 24-Hydroxycholesterol 7Alpha-Hydroxylase (HMR_1737), EC 1.14.13.99
   Oxygen + H+ + NADPH + (24S)-24-Hydroxycholesterol -> H2O + NADP+ + (24S)-7Alpha,24-Dihydroxycholesterol  (cytosol)
   Genes: CYP39A1
   Evidence: PMID 10748047

171. Cholest-5-Ene-3Beta, 7Alpha-Diol 3Beta-Dehydrogenase (HMR_1738), EC 1.1.1.181
   NAD+ + (24S)-7Alpha,24-Dihydroxycholesterol -> H+ + NADH + 7Alpha,24-Dihydroxycholest-4-En-3-One  (cytosol)
   Genes: HSD3B7
   Evidence: PMID 12679481, 11067870

172. 7Alpha-Hydroxycholest-4-En-3-One 12Alpha-Hydroxylase (HMR_1739), EC 1.14.13.95
   Oxygen + H+ + NADPH + 7Alpha,24-Dihydroxycholest-4-En-3-One -> H2O + NADP+ + 4-Cholesten-7',12',24-Triol-3-One  (cytosol)
   Genes: CYP8B1
   Evidence: PMID 10051404

173. Delta4-3-Oxosteroid 5Beta-Reductase (HMR_1740), EC 1.3.1.3
   H+ + NADPH + 4-Cholesten-7',12',24-Triol-3-One -> NADP+ + 7Alpha,24-Dihydroxy-5Beta-Cholestan-3-One  (cytosol)
   Genes: AKR1D1
   Evidence: PMID 7508385

174. 3Alpha-Hydroxysteroid 3-Dehydrogenase (Si-Specific) (HMR_1742), EC 1.1.1.50
   H+ + NADPH + 7Alpha,24-Dihydroxy-5Beta-Cholestan-3-One -> NADP+ + 5Beta-Cholestan-3Alpha,7Alpha,12Alpha,24(S)-Tetrol  (cytosol)
   Genes: AKR1C4
   Evidence: PMID 11158055

175. Delta4-3-Oxosteroid 5Beta-Reductase (HMR_1741), EC 1.3.1.3
   H+ + NADPH + 7Alpha,24-Dihydroxycholest-4-En-3-One -> NADP+ + 7Alpha,24Alpha-Dihydroxy-5Beta-Cholestan-3-One  (cytosol)
   Genes: AKR1D1
   Evidence: PMID 7508385

176. 3Alpha-Hydroxysteroid 3-Dehydrogenase (Si-Specific) (HMR_1743), EC 1.1.1.50
   H+ + NADPH + 7Alpha,24Alpha-Dihydroxy-5Beta-Cholestan-3-One -> NADP+ + 5Beta-Cholestane-3Alpha,7Alpha,24-Triol  (cytosol)
   Genes: AKR1C4
   Evidence: PMID 11158055

177. Cholestanetriol 26-Monooxygenase (HMR_1746), EC 1.14.13.15
   Oxygen + H+ + NADPH + 5Beta-Cholestan-3Alpha,7Alpha,12Alpha,24(S)-Tetrol -> H2O + NADP+ + 5Beta-Cholestan-3Alpha,7Alpha,12Alpha,24(S),27-Pentol  (mitochondrion)
   Genes: CYP27A1
   Evidence: PMID 1708392, 2019602, 9660774

178. Cholestanetriol 26-Monooxygenase (HMR_1748), EC 1.14.13.15
   NADP+ + 5Beta-Cholestan-3Alpha,7Alpha,12Alpha,24(S),27-Pentol -> H+ + NADPH + 3Alpha,7Alpha,12Alpha,24-Tetrahydroxy-5Beta-Cholestan-26-Al  (mitochondrion)
   Genes: CYP27A1
   Evidence: PMID 1708392, 9660774

179. Cholestanetriol 26-Monooxygenase (HMR_1750), EC 1.14.13.15
   Oxygen + 3 H+ + NADPH + 3Alpha,7Alpha,12Alpha,24-Tetrahydroxy-5Beta-Cholestan-26-Al -> H2O + NADP+ + TetraHCA  (mitochondrion)
   Genes: CYP27A1
   Evidence: PMID 1708392, 9660774

180. Cholestanetriol 26-Monooxygenase (HMR_1747), EC 1.14.13.15
   Oxygen + H+ + NADPH + 5Beta-Cholestane-3Alpha,7Alpha,24-Triol -> H2O + NADP+ + 5Beta-Cholestane-3Alpha,7Alpha,24,26-Tetrol  (mitochondrion)
   Genes: CYP27A1
   Evidence: PMID 1708392, 2019602, 9660774

181. Cholestanetriol 26-Monooxygenase (HMR_1749), EC 1.14.13.15
   Oxygen + H+ + NADPH + 5Beta-Cholestane-3Alpha,7Alpha,24,26-Tetrol -> 2 H2O + NADP+ + 3Alpha,7Alpha,24-Trihydroxy-5Beta-Cholestan-26-Al  (mitochondrion)
   Genes: CYP27A1
   Evidence: PMID 1708392, 9660774

182. Cholestanetriol 26-Monooxygenase (HMR_1751), EC 1.14.13.15
   Oxygen + NADPH + 3Alpha,7Alpha,24-Trihydroxy-5Beta-Cholestan-26-Al -> H2O + NADP+ + 3,7,24THCA  (mitochondrion)
   Genes: CYP27A1
   Evidence: PMID 1708392, 9660774

183. Cholate Coenzyme A Ligase (HMR_1754), EC 6.2.1.7
   ATP + CoA + TetraHCA -> H2O + AMP + Diphosphate + 25(R)Tetrahca Coenzyme A  (cytosol)
   Genes: SLC27A5 or SLC27A2
   Evidence: PMID 10479480, 10749848, 11980911

184. Cholate Coenzyme A Ligase (HMR_1756), EC 6.2.1.7
   H+ + ATP + CoA + Hydroxide Ion + 3,7,24THCA -> H2O + AMP + Diphosphate + 3,7,24Thca Coenzyme A  (cytosol)
   Genes: SLC27A5 or SLC27A2
   Evidence: PMID 10479480, 10749848, 11980911

185. Alpha-Methylacyl Coenzyme A Racemase (HMR_1760), EC 5.1.99.4
   25(R)Tetrahca Coenzyme A -> (24R,25R)-3Alpha,7Alpha,12Alpha,24-Tetrahydroxy-5Beta-Cholestan-26-Oyl Coenzyme A  (peroxisome)
   Genes: AMACR
   Evidence: PMID 7649182, 11060344, 10655068

186. Alpha-Methylacyl Coenzyme A Racemase (HMR_1761), EC 5.1.99.4
   3,7,24Thca Coenzyme A -> 3Alpha,7Alpha,24-Trihydroxy-5Beta-Cholestanoyl Coenzyme A  (peroxisome)
   Genes: AMACR
   Evidence: PMID 7649182, 11060344, 10655068

187. Cholestanetriol 26-Monooxygenase (HMR_1762), EC 1.14.13.15
   Oxygen + H+ + NADPH + Cholesterol -> H2O + NADP+ + 27-Hydroxycholesterol  (mitochondrion)
   Genes: CYP27A1
   Evidence: PMID 1708392

188. 25/26-Hydroxycholesterol 7Alpha-Hydroxylase (HMR_1765), EC 1.14.13.100
   Oxygen + H+ + NADPH + 27-Hydroxycholesterol -> H2O + NADP+ + 7Alpha,27-Dihydroxycholesterol  (cytosol)
   Genes: CYP7B1
   Evidence: PMID 10588945

189. RE2632 (RE2632C), EC 2.1.1.13
   2 Oxygen + H+ + 2 NADPH + 7Alpha,27-Dihydroxycholesterol -> 3 H2O + 2 NADP+ + 3Beta,7Alpha-Dihydroxy-5-Cholestenoate  (cytosol)
   Evidence: PMID 9660774

190. RE1829 (RE1829C)
   NADP+ + 3Beta,7Alpha-Dihydroxy-5-Cholestenoate <-> H+ + NADPH + 7Alpha-Hydroxy-3-Oxo-4-Cholestenoic Acid Anion  (cytosol)
   Evidence: PMID 9660774

191. Cholest-5-Ene-3Beta, 7Alpha-Diol 3Beta-Dehydrogenase (HMR_1766), EC 1.1.1.181
   NAD+ + 7Alpha,27-Dihydroxycholesterol -> H+ + NADH + 7Alpha,26-Dihydroxycholest-4-En-3-One  (cytosol)
   Genes: HSD3B7
   Evidence: PMID 12679481, 11067870

192. 7Alpha-Hydroxycholest-4-En-3-One 12Alpha-Hydroxylase (HMR_1767), EC 1.14.13.95
   Oxygen + H+ + NADPH + 7Alpha,26-Dihydroxycholest-4-En-3-One -> H2O + NADP+ + 7Alpha,12Alpha,26-Trihydroxycholest-4-En-3-One  (cytosol)
   Genes: CYP8B1
   Evidence: PMID 10051404

193. Delta4-3-Oxosteroid 5Beta-Reductase (HMR_1768), EC 1.3.1.3
   H+ + NADPH + 7Alpha,12Alpha,26-Trihydroxycholest-4-En-3-One -> NADP+ + 5Beta-Cholestan-7Alpha,12Alpha,27-Triol-3-One  (cytosol)
   Genes: AKR1D1
   Evidence: PMID 7508385

194. 3Alpha-Hydroxysteroid 3-Dehydrogenase (Si-Specific) (HMR_1770), EC 1.1.1.50
   H+ + NADPH + 5Beta-Cholestan-7Alpha,12Alpha,27-Triol-3-One -> NADP+ + 5Beta-Cholestane-3Alpha,7Alpha,12Alpha,26-Tetrol  (cytosol)
   Genes: AKR1C4
   Evidence: PMID 11158055

195. Delta4-3-Oxosteroid 5Beta-Reductase (HMR_1769), EC 1.3.1.3
   H+ + NADPH + 7Alpha,26-Dihydroxycholest-4-En-3-One -> NADP+ + 7Alpha,26-Dihydroxy-5Beta-Cholestan-3-One  (cytosol)
   Genes: AKR1D1
   Evidence: PMID 7508385

196. 3Alpha-Hydroxysteroid 3-Dehydrogenase (Si-Specific) (HMR_1771), EC 1.1.1.50
   H+ + NADPH + 7Alpha,26-Dihydroxy-5Beta-Cholestan-3-One -> NADP+ + 5Beta-Cholestane-3Alpha,7Alpha,26-Triol  (cytosol)
   Genes: AKR1C4
   Evidence: PMID 11158055

197. Cholesterol 25-Hydroxylase (HMR_1781), EC 1.14.99.38
   Oxygen + H+ + NADPH + Cholesterol -> H2O + NADP+ + 20-Hydroxycholesterol  (endoplasmic reticulum)
   Genes: CH25H
   Evidence: PMID 9852097

198. 3Beta-Hydroxy-Delta5-Steroid Dehydrogenase (HMR_1783), EC 1.1.1.145, 5.3.3.1
   NAD+ + 20-Hydroxycholesterol -> H+ + NADH + 7Alpha-Hydroxycholest-4-En-3-One  (endoplasmic reticulum)
   Genes: HSD3B1 or HSD3B2
   Evidence: PMID 11067870, 11454857, 10599696, 1401999

199. Cholesterol 25-Hydroxylase (HMR_1785), EC 1.14.99.38
   Oxygen + H+ + NADPH + Cholesterol -> H2O + NADP+ + 27-Hydroxycholesterol  (endoplasmic reticulum)
   Genes: CH25H
   Evidence: PMID 9852097

200. Oxysterol 7Alpha-Hydroxylase (P4507B12r), EC 1.14.13.17
   Oxygen + H+ + NADPH + 27-Hydroxycholesterol -> H2O + NADP+ + 7Alpha,27-Dihydroxycholesterol  (endoplasmic reticulum)
   Genes: CYP7B1
   Note: NJ - substrates by similarity/analogy to hydroxylase reactions (literature notes NADH can often be used in place of NADPH)

201. Cholesterol 25-Hydroxylase (HMR_1786), EC 1.14.99.38
   Oxygen + H+ + NADPH + Cholesterol -> H2O + NADP+ + 27-Hydroxycholesterol  (cytosol)
   Genes: CH25H
   Evidence: PMID 9852097

202. RE1803 (RE1803C), EC 1.14.13.17
   Oxygen + H+ + NADPH + 27-Hydroxycholesterol -> H2O + NADP+ + 7Alpha,27-Dihydroxycholesterol  (cytosol)
   Evidence: PMID 11067870, 11181760, 11454857

203. RE1827 (RE1827C), EC 5.3.3.1
   NADP+ + 27-Hydroxycholesterol <-> H+ + NADPH + 3Beta-Hydroxy-5-Cholestenal  (cytosol)
   Evidence: PMID 9660774

204. RE1830 (RE1830C), EC 1.14.13.67
   H2O + NADP+ + 3Beta-Hydroxy-5-Cholestenal <-> 2 H+ + NADPH + 3Beta-Hydroxy-5-Cholestene-27-Oate  (cytosol)
   Evidence: PMID 9660774

205. RE1828 (RE1828C)
   Oxygen + H+ + NADPH + 3Beta-Hydroxy-5-Cholestene-27-Oate -> H2O + NADP+ + 3Beta,7Alpha-Dihydroxy-5-Cholestenoate  (cytosol)
   Evidence: PMID 9660774

206. Formation of Lithocholic Acid (HC02191c)
   H2O + NADP+ + 3Beta-Hydroxy-5-Cholestenal -> 2 H+ + NADPH + Lithocholate  (cytosol)
   Evidence: PMID 6047622
   Note: The sequence of changes between lithocholic acid and alpha- and /Beta-muricholic acids is based on the observations by Thomas et al. (1964, 1965) on the metabolism of lithocholic acid and 3-alpha,6-beta-dihydroxy-5-alpha-cholanoic acid in intact rats. Evidence for the conversion of 3,B-hydroxychol-5-enoic acid into chenodeoxycholic acid via lithocholic acid has been given elsewhere (Mitropoulos & Myant, 1966b). The assumption that the radioactive 3,B-hydroxycholestenoic acid isolated from the incubation mixture is converted into C24 bile acids is supported by our finding that the addition of n

207. RE2636 (RE2636C), EC 1.11.1.7
   Oxygen + H+ + NADPH + Lithocholate -> H2O + NADP+ + Deoxycholate  (cytosol)
   Evidence: PMID 11980911

208. Bile Acid-CoA:Amino Acid N-Acyltransferase (RE2637C), EC 2.3.1.65
   ATP + Taurine + Lithocholate -> H+ + AMP + Diphosphate + Taurolithocholate  (cytosol)
   Genes: BAAT
   Evidence: PMID 11980911

209. Taurolithocholic Acid 3-Sulfate (HC02198c)
   3'-Phosphoadenylyl Sulfate + Taurolithocholate -> H+ + Adenosine 3,5-Bismonophosphate + Sulfotaurolithocholate  (cytosol)
   Genes: SULT2A1
   Evidence: PMID 19131563, 16949895

210. Bile Acid-CoA:Amino Acid N-Acyltransferase (RE2638C), EC 2.3.1.65
   ATP + Glycine + Lithocholate -> H+ + AMP + Diphosphate + Glycolithocholate  (cytosol)
   Genes: BAAT
   Evidence: PMID 11980911

211. Formation of Sulfoglycolithocholate (HC02197c)
   3'-Phosphoadenylyl Sulfate + Glycolithocholate -> H+ + Adenosine 3,5-Bismonophosphate + Sulfoglycolithocholate  (cytosol)
   Genes: SULT2A1
   Evidence: PMID 19131563, 16949895

212. Steryl-Sulfatase (HMR_1847), EC 3.1.6.2
   H2O + Sulfoglycolithocholate -> H+ + Sulfate + Glycolithocholate  (cytosol)
   Genes: STS
   Evidence: PMID 1606923, 10049998

213. Lithocholic acid 1beta-hydroxylase (HMR_1838), EC 1.14.13.97
   Oxygen + 2 H+ + NADPH + Lithocholate -> H2O + NADP+ + Hyodesoxycholic Acid  (cytosol)
   Genes: CYP3A4
   Evidence: PMID 10216279, 17263554
   KEGG R07206
   Note: CYP3A4 transforms lithocholic acid into hyodeoxycholic acid, 1?-hydroxy-LCA, 3-dehydro-LCA, and 6?-hydroxy-3-oxo-5?-cholanoic acid. CYP3A4 is also expressed in the small and large intestine. AH

214. UDP-Glucuronosyltransferase (UGT) cytosolic (hyodeoxycholic acid) (HDCA24GSc), EC 2.4.1.17
   Uridine-5'-Diphosphate-Glucuronate + Hyodesoxycholic Acid -> H+ + Uridine Diphosphate + Hyodeoxycholic acid-24glucuronide, HDCA-24G  (cytosol)
   Genes: UGT1A3 or UGT2A1 or UGT2A3
   Evidence: PMID 10529008, 8244999, 21995321, 23756265
   Note: UDP-glucuronosyltransferase UGT1A3 converts hyodeoxycholic acid (HDCA) to HDCA-24glucuronide (HDCA-24G). UGT2A1 in the sIEC and UGT2A3  in the colonocyte also carry out this reaction. AH

215. UDP-Glucuronosyltransferase (UGT) cytosolic (hyodeoxycholic acid) (HDCA6GSc), EC 2.4.1.17
   Uridine-5'-Diphosphate-Glucuronate + Hyodesoxycholic Acid -> H+ + Uridine Diphosphate + Hyodeoxycholic acid-6glucuronide, HDCA-6G  (cytosol)
   Genes: UGT2B4 or UGT2B7 or UGT2A1 or UGT2A3
   Evidence: PMID 10529008, 8244999, 23756265
   Note: UGT2B4 and UGT2B7 perform glucuronide conjugation of hyodeoxycholic acid. UGT2B4 glucuronidates hyodeoxycholic acid at the 6a-hydroxyl position. UGT2B7 is also expressed in the sIEC. UGT2A1 in the sIEC and UGT2A3  in the colonocyte also carry out this reaction. AH

216. 3-dehydro-lithocholic acid formation (3DHLCAS), EC 1.14.13.97
   Oxygen + H+ + NADPH + Lithocholate -> 2 H2O + NADP+ + 3-dehydro-Lithocholate  (cytosol)
   Genes: CYP3A4
   Evidence: PMID 15708356, 17263554
   Note: CYP3A4 converts LCA, DCA, CDCA, and CA into 3-dehydro bile acids.CYP3A4 is also expressed in the small and large intestine. AH

217. UDP-Glucuronosyltransferase (UGT) cytosolic (lithocholic acid) (LCA24GSc), EC 2.4.1.17
   Uridine-5'-Diphosphate-Glucuronate + Lithocholate -> Uridine Diphosphate + Lithocholic acid-24glucuronide, CDCA-24G  (cytosol)
   Genes: UGT1A3 or UGT2B7 or UGT2A1 or UGT2A3
   Evidence: PMID 17058234, 23756265, 25210150
   Note: Human UGT1A3 is the major enzyme for the hepatic production of LCA-24G. UGT2B7 is a minor enzyme and also expressed in the sIEC. UGT2A1 in the sIEC and UGT2A3  in the colonocyte also carry out this reaction. AH

218. UDP-Glucuronosyltransferase (UGT) cytosolic (lithocholic acid) (LCA3GSc), EC 2.4.1.17
   Uridine-5'-Diphosphate-Glucuronate + Lithocholate -> Uridine Diphosphate + Lithocholic acid-3glucuronide, CDCA-3G  (cytosol)
   Genes: UGT2B7 or UGT2A1 or UGT2A3
   Evidence: PMID 17058234, 23756265, 25210150, 16749861, 10529008, 21995321
   Note: Liver microsomes form LCA-3glucuronide (LCA-3G) by UGT2B7. UGT2B7 activity is also present in the sIEC.  UGT2A1 in the sIEC and UGT2A3  in the colonocyte also carry out this reaction. AH

219. Lithocholic acid sulfotransferase (LCASULT), EC 2.8.2.14
   3'-Phosphoadenylyl Sulfate + Lithocholate -> H+ + Adenosine 3,5-Bismonophosphate + Lithocholic acid 3-sulfate  (cytosol)
   Genes: SULT2A1
   Evidence: PMID 16949895, 19131563, 25210150
   Note: Sulfotransferase-2A1 catalyzes the formation of bile acid sulfates (BA-sulfates) for conjugated and unconjugated bile acids. Bile acid sulfation occurs mainly in the liver but is also detected in the small intestine.

220. HMR_1802, EC 1.14.13.-
   Oxygen + H+ + NADPH + 5Beta-Cholestane-3Alpha,7Alpha,12Alpha-Triol <-> H2O + NADP+ + 5Beta-Cholestane-3Alpha,7Alpha,12Alpha,27-Tetraol  (mitochondrion)
   Genes: CYP2E1 or CYP27A1
   Evidence: PMID 9660774, 9210654

221. HMR_1804, EC 1.14.13.-
   Oxygen + H+ + NADPH + 5Beta-Cholestane-3Alpha,7Alpha,12Alpha,27-Tetraol -> H2O + NADP+ + 5Beta-Cholestane-3Alpha,7Alpha,12Alpha,27,27-Pentaol  (cytosol)
   Genes: CYP2E1 or CYP27A1
   Evidence: PMID 9210654, 9660774

222. Alpha-Methylacyl Coenzyme A Racemase (HMR_1635), EC 5.1.99.4
   (25R)-3Alpha,7Alpha,12Alpha-Trihydroxy-5Beta-Cholestan-26-Oyl Coenzyme A -> (25S)-3Alpha,7Alpha,12Alpha-Trihydroxy-5Beta-Cholestan-26-Oyl Coenzyme A  (mitochondrion)
   Genes: AMACR
   Evidence: PMID 11864182, 11060344, 10709654

223. Acyl Coenzyme A Oxidase (HMR_1637), EC 1.3.3.6, 1.17.99.-
   Oxygen + (25S)-3Alpha,7Alpha,12Alpha-Trihydroxy-5Beta-Cholestan-26-Oyl Coenzyme A -> Hydrogen Peroxide + 3Alpha,7Alpha,12Alpha-Trihydroxy-5Beta-Cholest-24-Enoyl Coenzyme A  (mitochondrion)
   Genes: ACOX3 or ACOX1
   Evidence: PMID 10709654

224. UDP-Glucuronosyltransferase (UGT) (cholic acid) (CA24GSr), EC 2.4.1.17
   Uridine-5'-Diphosphate-Glucuronate + Cholate -> Uridine Diphosphate + Cholic acid-24glucuronide, CA-24G  (endoplasmic reticulum)
   Genes: UGT2A1
   Evidence: PMID 10529008, 8244999, 21995321, 23756265
   Note: UDP-glucuronosyltransferase UGT2A1 converts cholic acid (CA) to CA-24glucuronide (CA-24G). UGT2A1 is expressed in the sIEC. AH

225. UDP-Glucuronosyltransferase (UGT) (chenodeoxycholic acid) (CDCA24GSr), EC 2.4.1.17
   Uridine-5'-Diphosphate-Glucuronate + Chenodeoxycholate -> Uridine Diphosphate + Chenodeoxycholic acid-24glucuronide, CDCA-24G  (endoplasmic reticulum)
   Genes: UGT1A3 or UGT2A1 or UGT2A3
   Evidence: PMID 17058234, 23756265, 25210150
   Note: UDP-glucuronosyltransferase UGT1A3 performs glucuronidation of chenodeoxycholic acid (CDCA) to CDCA-24glucuronide (CDCA-24G) in the liver. UGT2A1 in the sIEC and UGT2A3  in the colonocyte also carry out this reaction. AH

226. UDP-Glucuronosyltransferase (UGT) ER (chenodeoxycholic acid) (CDCA3GSr), EC 2.4.1.17
   Uridine-5'-Diphosphate-Glucuronate + Chenodeoxycholate -> Uridine Diphosphate + Chenodeoxycholic acid-3glucuronide, CDCA-3G  (endoplasmic reticulum)
   Genes: UGT2B7 or UGT2A1 or UGT2A3
   Evidence: PMID 17058234, 23756265, 25210150, 16749861, 10529008
   Note: Liver microsomes form CDCA-3glucuronide (CDCA-3G) by UGT2B7 (weakly). UGT2A1 in the sIEC and UGT2A3  in the colonocyte also carry out this reaction. AH

227. UDP-Glucuronosyltransferase (UGT) (hyocholic acid) (HCA24GSr), EC 2.4.1.17
   Uridine-5'-Diphosphate-Glucuronate + Hyocholic acid; gamma-Muricholate -> Uridine Diphosphate + Hyocholic acid-24glucuronide, HCA-24G  (endoplasmic reticulum)
   Genes: UGT2B7 or UGT2A1 or UGT2A3
   Evidence: PMID 10529008, 8244999, 21995321, 23756265
   Note: UDP-glucuronosyltransferase UGT2B7 converts hyocholic acid (HCA) to HCA-24glucuronide (HCA-24G). UGT2A1 in the sIEC and UGT2A3  in the colonocyte also carry out this reaction. AH

228. UDP-Glucuronosyltransferase (UGT) ER (hyocholic acid) (HCA6GSr), EC 2.4.1.17
   Uridine-5'-Diphosphate-Glucuronate + Hyocholic acid; gamma-Muricholate -> Uridine Diphosphate + Hyocholic acid-6glucuronide, HCA-6G  (endoplasmic reticulum)
   Genes: UGT2B4 or UGT2B7
   Evidence: PMID 10529008, 8244999, 23756265
   Note: UGT2B4 and UGT2B7 perform glucuronide conjugation of hyocholic acid at the 6a-hydroxyl position. UGT2B7 is also expressed in the sIEC. AH

229. UDP-Glucuronosyltransferase (UGT) (hyodeoxycholic acid) (HDCA24GSr), EC 2.4.1.17
   Uridine-5'-Diphosphate-Glucuronate + Hyodesoxycholic Acid -> H+ + Uridine Diphosphate + Hyodeoxycholic acid-24glucuronide, HDCA-24G  (endoplasmic reticulum)
   Genes: UGT1A3 or UGT2A1 or UGT2A3
   Evidence: PMID 10529008, 8244999, 21995321, 23756265
   Note: UDP-glucuronosyltransferase UGT1A3 converts hyodeoxycholic acid (HDCA) to HDCA-24glucuronide (HDCA-24G). UGT2A1 in the sIEC and UGT2A3  in the colonocyte also carry out this reaction. AH

230. UDP-Glucuronosyltransferase (UGT) ER (hyodeoxycholic acid) (HDCA6GSr), EC 2.4.1.17
   Uridine-5'-Diphosphate-Glucuronate + Hyodesoxycholic Acid -> H+ + Uridine Diphosphate + Hyodeoxycholic acid-6glucuronide, HDCA-6G  (endoplasmic reticulum)
   Genes: UGT2B4 or UGT2B7 or UGT2A1 or UGT2A3
   Evidence: PMID 10529008, 8244999, 23756265
   Note: UGT2B4 and UGT2B7 perform glucuronide conjugation of hyodeoxycholic acid. UGT2B4 glucuronidates hyodeoxycholic acid at the 6a-hydroxyl position. UGT2B7 is also expressed in the sIEC. UGT2A1 in the sIEC and UGT2A3  in the colonocyte also carry out this reaction. AH

231. UDP-Glucuronosyltransferase (UGT) ER (lithocholic acid) (LCA24GSr), EC 2.4.1.17
   Uridine-5'-Diphosphate-Glucuronate + Lithocholate -> Uridine Diphosphate + Lithocholic acid-24glucuronide, CDCA-24G  (endoplasmic reticulum)
   Genes: UGT1A3 or UGT2B7 or UGT2A1 or UGT2A3
   Evidence: PMID 17058234, 23756265, 25210150
   Note: Human UGT1A3 is the major enzyme for the hepatic production of LCA-24G. UGT2B7 is a minor enzyme and also expressed in the sIEC. UGT2A1 in the sIEC and UGT2A3  in the colonocyte also carry out this reaction. AH

232. UDP-Glucuronosyltransferase (UGT) ER (lithocholic acid) (LCA3GSr), EC 2.4.1.17
   Uridine-5'-Diphosphate-Glucuronate + Lithocholate -> Uridine Diphosphate + Lithocholic acid-3glucuronide, CDCA-3G  (endoplasmic reticulum)
   Genes: UGT2B7 or UGT2A1 or UGT2A3
   Evidence: PMID 17058234, 23756265, 25210150, 16749861, 10529008, 21995321
   Note: Liver microsomes form LCA-3glucuronide (LCA-3G) by UGT2B7. UGT2B7 activity is also present in the sIEC.  UGT2A1 in the sIEC and UGT2A3  in the colonocyte also carry out this reaction. AH